Class: enzyme

Ligands:
compound 12d [PMID: 33821636] (inhibitor, inhibition; pIC50 7.8; human; PMID 33821636)

Target: lon peptidase 1, mitochondrial
Family: AAA ATPases
Genes: human LONP1; mouse Lonp1; rat Lonp1